Fatty acid beta-oxidation in Escherichia coli (strain 55989 / EAEC)

Class: Lipid metabolism

Member: Fatty acid oxidation complex subunit alpha, gene fadB (EC55989_4321), UniProt B7L9A7, EC 4.2.1.17, 5.1.2.3, 5.3.3.8, 1.1.1.35
  a (3S)-3-hydroxyacyl-CoA + NAD(+) = a 3-oxoacyl-CoA + NADH + H(+) [RHEA:22432]
  a (3S)-3-hydroxyacyl-CoA = a (2E)-enoyl-CoA + H2O [RHEA:16105]
  a 4-saturated-(3S)-3-hydroxyacyl-CoA = a (3E)-enoyl-CoA + H2O [RHEA:20724]
  (3S)-3-hydroxybutanoyl-CoA = (3R)-3-hydroxybutanoyl-CoA [RHEA:21760]
  a (3Z)-enoyl-CoA = a 4-saturated (2E)-enoyl-CoA [RHEA:45900]
  a (3E)-enoyl-CoA = a 4-saturated (2E)-enoyl-CoA [RHEA:45228]
  Function: Involved in the aerobic and anaerobic degradation of long-chain fatty acids via beta-oxidation cycle. Catalyzes the formation of 3-oxoacyl-CoA from enoyl-CoA via L-3-hydroxyacyl-CoA. It can also use D-3-hydroxyacyl-CoA and cis-3-enoyl-CoA as substrate.
  Evidence for the pathway: by sequence model
Member: 3-ketoacyl-CoA thiolase, gene fadI (EC55989_2586), UniProt B7LBJ6, EC 2.3.1.16
  an acyl-CoA + acetyl-CoA = a 3-oxoacyl-CoA + CoA [RHEA:21564]
  Location: Cytoplasm
  Function: Catalyzes the final step of fatty acid oxidation in which acetyl-CoA is released and the CoA ester of a fatty acid two carbons shorter is formed.
  Evidence for the pathway: by sequence model
Member: Fatty acid oxidation complex subunit alpha, gene fadJ (EC55989_2585), UniProt B7LBJ5, EC 4.2.1.17, 5.1.2.3, 1.1.1.35
  a (3S)-3-hydroxyacyl-CoA = a (2E)-enoyl-CoA + H2O [RHEA:16105]
  a 4-saturated-(3S)-3-hydroxyacyl-CoA = a (3E)-enoyl-CoA + H2O [RHEA:20724]
  a (3S)-3-hydroxyacyl-CoA + NAD(+) = a 3-oxoacyl-CoA + NADH + H(+) [RHEA:22432]
  (3S)-3-hydroxybutanoyl-CoA = (3R)-3-hydroxybutanoyl-CoA [RHEA:21760]
  Location: Cytoplasm
  Evidence for the pathway: by sequence model
